Organism: Staphylococcus aureus (strain N315)

Member: Capsular polysaccharide biosynthesis protein CapA, gene capA (SA2457), UniProt P63859
  Location: Cell membrane; Multi-pass membrane protein
  Function: Required for the biosynthesis of type 1 capsular polysaccharide.

Pathway: capsule polysaccharide biosynthesis (capsule biogenesis) in Staphylococcus aureus (strain N315).
